EC 2.4.1.26: DNA alpha-glucosyltransferase (BRENDA)
Reaction: Transfers an alpha-D-glucosyl residue from UDP-glucose to an hydroxymethylcytosine residue in DNA
Synonyms: AGT, glucosyltransferase, uridine diphosphoglucose-deoxyribonucleate alpha-, T2-HMC-alpha-glucosyl transferase, T4-HMC-alpha-glucosyl transferase, T6-HMC-alpha-glucosyl transferase, UDPglucose-DNA alpha-glucosyltransferase, uridine diphosphoglucose-deoxyribonucleate alpha-glucosyltransferase

Kornberg, S.R.; Zimmerman, S.B.; Kornberg, A. Glucosylation of deoxyribonucleic acid by enzymes from bacteriophage-infected Escherichia coli (1961), J. Biol. Chem., 236, 1487-1493.
Organisms: Enterobacteria phage T6, Escherichia phage T2, Tequatrovirus T4
Protein: Escherichia coli infected with [Enterobacteria phage T6, Escherichia phage T2, Tequatrovirus T4]
Substrates and products: UDPglucose + 5-hydroxymethylcytosine containing DNA -> UDP + alpha-glucosyl-5-hydroxymethylcytosine containing DNA [Escherichia phage T2]; UDPglucose + 5-hydroxymethylcytosine containing DNA -> UDP + alpha-glucosyl-5-hydroxymethylcytosine containing DNA (extent of glucosylation varies between 50% and 80% of the amount of hydroxymethylcytosine residues calculated to be present, T4 DNA with no unsubstituted hydroxymethylcytosine groups does not serve as acceptor, T2 DNA: no activity with enzyme from T2-infected cells, small activity with enzyme from T4- and T6-infected cells) [Tequatrovirus T4, Enterobacteria phage T6]
Metals and ions: MgCl2 [Enterobacteria phage T6]; MgCl2 (stimulates) [Tequatrovirus T4]
Activators (+): phosphate buffer (stimulates) [Tequatrovirus T4]; sulfhydryl reagents (required) [Enterobacteria phage T6]
Purification: partial, E. coli infected with [Tequatrovirus T4, Escherichia phage T2, Enterobacteria phage T6]

Tomaschewski, J.; Gram, H.; Crabb, J.W.; Rueger, W. T4-induced alpha- and beta-glucosyltransferase: cloning of the genes and a comparison of their products based on sequencing data (1985), Nucleic Acids Res., 13, 7551-7568.
Organisms: Tequatrovirus T4
Protein: Escherichia coli infected with
Substrates and products: UDPglucose + 5-hydroxymethylcytosine containing DNA -> UDP + alpha-glucosyl-5-hydroxymethylcytosine containing DNA
Purification: partial, E. coli infected with

Gram, H.; Rueger, W. Genes 55, alpha gt, 47 and 46 of bacteriophage T4: the genomic organization as deduced by sequence analysis (1985), EMBO J., 4, 257-264.
Organisms: Tequatrovirus T4, Escherichia coli
Protein: infected with [Escherichia coli]
Substrates and products: UDPglucose + 5-hydroxymethylcytosine containing DNA -> UDP + alpha-glucosyl-5-hydroxymethylcytosine containing DNA [Tequatrovirus T4]
Subunits: x * 46651, Escherichia coli infected with bacteriophageT4, calculation from nucleotide sequence [Tequatrovirus T4]
Molecular weight: 46651 x * 46651, Escherichia coli infected with bacteriophageT4, calculation from nucleotide sequence [Tequatrovirus T4]

Sommer, N.; Depping, R.; Piotrowski, M.; Ruger, W. Bacteriophage T4 alpha-glucosyltransferase: a novel interaction with gp45 and aspects of the catalytic mechanism (2004), Biochem. Biophys. Res. Commun., 323, 809-815.
Organisms: Tequatrovirus T4
Protein: gene agt
Reaction and mechanism: UDPglucose + 5-hydroxymethylcytosine containing DNA = UDP + alpha-glucosyl-5-hydroxymethylcytosine containing DNA (catalytic mechanism, DNA binding and base flipping mechanism)
Substrates and products: hydroxymethylated DNA binding activities of wild-type and mutant enzymes, the enzyme undergoes a conformational change from a substrate-free open form to a closed substrate-binding form stabilized by several salt bridges and probably involving Ser106 and Glu22; UDP-glucose + hydroxymethylated DNA -> UDP + glycosylated hydroxymethylated DNA (Glu22 seems not to be responsible for activation of the nucleophilic attack, Ser106 and Glu311 probably form a salt bridge in the closed enzyme formation, Glu311 is probably involved in interaction with UDP-glucose, Arg236, Arg256 and Met231 are probably involved in interaction with the DNA)
Variants: E22A (site-directed mutagenesis, 50% activity compared to the wild-type enzyme, in absence of acceptor 70% reduced UDG-glucose turnover compared to the wild-type enzyme); E311A (site-directed mutagenesis, 1-2% activity compared to the wild-type enzyme, in absence of acceptor no remaining UDG-glucose turnover); M231A (site-directed mutagenesis, 1-2% activity compared to the wild-type enzyme, in absence of acceptor mutant shows an unaltered UDG-glucose turnover compared to the wild-type enzyme); R236A (site-directed mutagenesis, 27% activity compared to the wild-type enzyme, in absence of acceptor mutant shows an unaltered UDG-glucose turnover compared to the wild-type enzyme); R256A (site-directed mutagenesis, activity is similar to the wild-type enzyme, in absence of acceptor mutant shows an unaltered UDG-glucose turnover compared to the wild-type enzyme); S106A (site-directed mutagenesis, 111% activity compared to the wild-type enzyme, in absence of acceptor mutant shows an unaltered UDG-glucose turnover compared to the wild-type enzyme)
Subunits: secondary structure alignment
pH optimum: 8 (assay at)
Temperature optimum: 30 °C (assay at)
Cloning: gene agt, overexpression of His-tagged wild-type and mutant enzymes in Escherichia coli strain XL1
Purification: recombinant His-tagged wild-type and mutant enzymes from Escherichia coli strain XL1 by metal affinity chromatography
Names used: AGT